Type: complex
Organism: Homo sapiens

Curated causal relations that act on it:
- KASH5 (Protein KASH5) is a component of [this complex].
  Evidence (PMID 24481844): [this complex] couples the nuclear lamina to the cytoskeleton. SUN domain proteins, SUN1 and SUN2, located at the inner nuclear membrane (INM) interact with the nuclear lamins, Lamin A/C, B1, and B2, that line the nucleoplasmic face of the INM. SUN domain proteins interact with Nesprins in the perinuclear space (PNS). Nesprins protrude from the outer nuclear membrane (ONM) and interact with the cytoskeleton, often through an intermediate binding partner. Nesprin 1 giant (g) and Nesprin 2g potentially link the NE directly to the Z-disc (Z), whereas Nesprin 1alpha and 2alpha may connect via an unknown intermediate protein. In addition, the shorter isoforms of Nesprin 1 and Nesprin 2 may localize to the INM.
- SPAG4 (Sperm-associated antigen 4 protein) is a component of [this complex].
  Evidence (PMID 24481844): [this complex] couples the nuclear lamina to the cytoskeleton. SUN domain proteins, SUN1 and SUN2, located at the inner nuclear membrane (INM) interact with the nuclear lamins, Lamin A/C, B1, and B2, that line the nucleoplasmic face of the INM. SUN domain proteins interact with Nesprins in the perinuclear space (PNS). Nesprins protrude from the outer nuclear membrane (ONM) and interact with the cytoskeleton, often through an intermediate binding partner. Nesprin 1 giant (g) and Nesprin 2g potentially link the NE directly to the Z-disc (Z), whereas Nesprin 1alpha and 2alpha may connect via an unknown intermediate protein. In addition, the shorter isoforms of Nesprin 1 and Nesprin 2 may localize to the INM.
- SUN1 (SUN domain-containing protein 1) is a component of [this complex].
  Evidence (PMID 24481844): [this complex] couples the nuclear lamina to the cytoskeleton. SUN domain proteins, SUN1 and SUN2, located at the inner nuclear membrane (INM) interact with the nuclear lamins, Lamin A/C, B1, and B2, that line the nucleoplasmic face of the INM. SUN domain proteins interact with Nesprins in the perinuclear space (PNS). Nesprins protrude from the outer nuclear membrane (ONM) and interact with the cytoskeleton, often through an intermediate binding partner. Nesprin 1 giant (g) and Nesprin 2g potentially link the NE directly to the Z-disc (Z), whereas Nesprin 1alpha and 2alpha may connect via an unknown intermediate protein. In addition, the shorter isoforms of Nesprin 1 and Nesprin 2 may localize to the INM.
- SUN2 (SUN domain-containing protein 2) is a component of [this complex].
  Evidence (PMID 24481844): [this complex] couples the nuclear lamina to the cytoskeleton. SUN domain proteins, SUN1 and SUN2, located at the inner nuclear membrane (INM) interact with the nuclear lamins, Lamin A/C, B1, and B2, that line the nucleoplasmic face of the INM. SUN domain proteins interact with Nesprins in the perinuclear space (PNS). Nesprins protrude from the outer nuclear membrane (ONM) and interact with the cytoskeleton, often through an intermediate binding partner. Nesprin 1 giant (g) and Nesprin 2g potentially link the NE directly to the Z-disc (Z), whereas Nesprin 1alpha and 2alpha may connect via an unknown intermediate protein. In addition, the shorter isoforms of Nesprin 1 and Nesprin 2 may localize to the INM.
- SUN3 (SUN domain-containing protein 3) is a component of [this complex].
  Evidence (PMID 24481844): [this complex] couples the nuclear lamina to the cytoskeleton. SUN domain proteins, SUN1 and SUN2, located at the inner nuclear membrane (INM) interact with the nuclear lamins, Lamin A/C, B1, and B2, that line the nucleoplasmic face of the INM. SUN domain proteins interact with Nesprins in the perinuclear space (PNS). Nesprins protrude from the outer nuclear membrane (ONM) and interact with the cytoskeleton, often through an intermediate binding partner. Nesprin 1 giant (g) and Nesprin 2g potentially link the NE directly to the Z-disc (Z), whereas Nesprin 1alpha and 2alpha may connect via an unknown intermediate protein. In addition, the shorter isoforms of Nesprin 1 and Nesprin 2 may localize to the INM.
- SUN5 (SUN domain-containing protein 5) is a component of [this complex].
  Evidence (PMID 24481844): [this complex] couples the nuclear lamina to the cytoskeleton. SUN domain proteins, SUN1 and SUN2, located at the inner nuclear membrane (INM) interact with the nuclear lamins, Lamin A/C, B1, and B2, that line the nucleoplasmic face of the INM. SUN domain proteins interact with Nesprins in the perinuclear space (PNS). Nesprins protrude from the outer nuclear membrane (ONM) and interact with the cytoskeleton, often through an intermediate binding partner. Nesprin 1 giant (g) and Nesprin 2g potentially link the NE directly to the Z-disc (Z), whereas Nesprin 1alpha and 2alpha may connect via an unknown intermediate protein. In addition, the shorter isoforms of Nesprin 1 and Nesprin 2 may localize to the INM.
- SYNE1 (Nesprin-1) is a component of [this complex].
  Evidence (PMID 24481844): [this complex] couples the nuclear lamina to the cytoskeleton. SUN domain proteins, SUN1 and SUN2, located at the inner nuclear membrane (INM) interact with the nuclear lamins, Lamin A/C, B1, and B2, that line the nucleoplasmic face of the INM. SUN domain proteins interact with Nesprins in the perinuclear space (PNS). Nesprins protrude from the outer nuclear membrane (ONM) and interact with the cytoskeleton, often through an intermediate binding partner. Nesprin 1 giant (g) and Nesprin 2g potentially link the NE directly to the Z-disc (Z), whereas Nesprin 1alpha and 2alpha may connect via an unknown intermediate protein. In addition, the shorter isoforms of Nesprin 1 and Nesprin 2 may localize to the INM.
- SYNE2 (Nesprin-2) is a component of [this complex].
  Evidence (PMID 24481844): [this complex] couples the nuclear lamina to the cytoskeleton. SUN domain proteins, SUN1 and SUN2, located at the inner nuclear membrane (INM) interact with the nuclear lamins, Lamin A/C, B1, and B2, that line the nucleoplasmic face of the INM. SUN domain proteins interact with Nesprins in the perinuclear space (PNS). Nesprins protrude from the outer nuclear membrane (ONM) and interact with the cytoskeleton, often through an intermediate binding partner. Nesprin 1 giant (g) and Nesprin 2g potentially link the NE directly to the Z-disc (Z), whereas Nesprin 1alpha and 2alpha may connect via an unknown intermediate protein. In addition, the shorter isoforms of Nesprin 1 and Nesprin 2 may localize to the INM.
- SYNE3 (Nesprin-3) is a component of [this complex].
  Evidence (PMID 24481844): [this complex] couples the nuclear lamina to the cytoskeleton. SUN domain proteins, SUN1 and SUN2, located at the inner nuclear membrane (INM) interact with the nuclear lamins, Lamin A/C, B1, and B2, that line the nucleoplasmic face of the INM. SUN domain proteins interact with Nesprins in the perinuclear space (PNS). Nesprins protrude from the outer nuclear membrane (ONM) and interact with the cytoskeleton, often through an intermediate binding partner. Nesprin 1 giant (g) and Nesprin 2g potentially link the NE directly to the Z-disc (Z), whereas Nesprin 1alpha and 2alpha may connect via an unknown intermediate protein. In addition, the shorter isoforms of Nesprin 1 and Nesprin 2 may localize to the INM.
- SYNE4 (Nesprin-4) is a component of [this complex].
  Evidence (PMID 24481844): [this complex] couples the nuclear lamina to the cytoskeleton. SUN domain proteins, SUN1 and SUN2, located at the inner nuclear membrane (INM) interact with the nuclear lamins, Lamin A/C, B1, and B2, that line the nucleoplasmic face of the INM. SUN domain proteins interact with Nesprins in the perinuclear space (PNS). Nesprins protrude from the outer nuclear membrane (ONM) and interact with the cytoskeleton, often through an intermediate binding partner. Nesprin 1 giant (g) and Nesprin 2g potentially link the NE directly to the Z-disc (Z), whereas Nesprin 1alpha and 2alpha may connect via an unknown intermediate protein. In addition, the shorter isoforms of Nesprin 1 and Nesprin 2 may localize to the INM.

Regulated entity: LINC complex
Identifier: SIGNOR-C303
Members: SUN1, SYNE3, SYNE4, KASH5, SYNE1, SUN3, SUN5, SYNE2, SPAG4, SUN2